Pathway figure: Integrated mechanisms of AFB1-induced fetal bone toxicity
Paper: Prenatal Aflatoxin B1 Exposure: A Review of Pathogenesis and Impact on Fetal Skeletal Development and Ossification. Giovana Perez Montenegro, et al. Toxins (Basel). 2026 Mar;18(3). PMC13030320, F1
Text mining of the figure suggests these Homo sapiens genes: VDR, TNF, PTH, TLR2
Text mining of the figure suggests these Mus musculus genes: Vdr, Il1, Tnf, Pth, Tlr2

Caption: Integrated mechanisms of AFB1-induced fetal bone toxicity. The framework highlights four core causal nodes: (1) Oxidative Stress, (2) Inflammation, (3) Hormonal Disruption and (4) Calcium Metabolism. Maternal AFB1 exposure disrupts calcium metabolism and hormonal regulation through impaired vitamin D activation, altered parathyroid hormone signaling, and reduced calcium and phosphorus availability. Concurrent activation of oxidative stress and inflammatory pathways in fetal skeletal tissues promotes osteoblast apoptosis, enhances osteoclast differentiation via RANK/RANKL/OPG signaling, and induces chondrocyte dysfunction, collectively leading to delayed ossification and impaired skeletal mineralization. PTH: parathyroid hormone; Ca: calcium; P: phosphorus; NF-κB: nuclear factor kappa B; TNF-α: tumor necrosis factor-α; IL-6: interleukin-6; IL-1: interleukin-1; TLR2: Toll-like receptor 2; 25-hydroxylase: an enzyme converting vitamin D to 25-hydroxyvitamin D; 25-OH-D3: 25-hydroxyvitamin D3; PKCβ/p66^Shc/NF-κB: protein kinase C β/p66^Shc/nuclear factor kappa B signaling pathway; RANK/RANKL/OPG: receptor activator of nuclear factor κB/receptor activator of nuclear factor κB ligand/osteoprotegerin; VDR: vitamin D receptor
